# cotYZ

Organism: Bacillus subtilis 168
Source: DBTBS 4.1

Genes
Genes Synonyms Direction Genome position Function COG ID
cotY
- 1250016..1250504

 
cotZ
- 1249442..1249888

cotZ-BAC  

Operon evidence: Northern blotting (1.4 kb transcript)
Reference: Zhang J, et al. (1994), Zhang J, et al. (1993)
Comments: The readthrough terminator or mRNA processing site downstream of cotY leads to a 0.6 kb transcript.

Promoters

Binding factor Regulation Location Absolute position Binding seq.(cis-element) Experimental evidence
GerE Positive -57:-34 1250577..1250600 TGAATATATAGACGTTCACCCACA Zhang J, et al. (1994): FT RO
GerE Positive -49:-33 1250576..1250592 TAGACGTTCACCCACAC Zhang J, et al. (1994): FT RO
SigK Promoter -44:+4 1250540..1250587 GTTCACCCACACCAAGTGGGGCACGGGTACATATGTTGTTAAGGACTA Zhang J, et al. (1994): NB PE DB RO
YlbO Positive ND ND ND Kuwana R, et al. (2005): SDS NB DB

Terminator

Terminator sequence Absolute position Position from stop codon Free energy [kcal/mol] Downstream of
GAAAAGCTTGCAGGCCTGCAGGCTTTTCTCTATGTAAA
     >>>>>>>    <<<<<<<
1249409..1249426
16..33
-11.6
cotZ
GTAAAAAAAGCTGTCCGGCAACATCAGCCGGGCAGCTTTTTTCTTTTTCGT
         >>>>>>>>>>       <<<<<<<<<<
1249363..1249389
53..79
-21.6
cotZ
ATCATTCAGCTGCTTCCAGCGTGAGGCAGCTGACTCTCCATCATTTCGC
     >>>>>>>>>>>      <<<<<<<<<<<
1249937..1249964
52..79
-21.4
cotY
